Systemic iron sources and metabolism
Emerging roles of ferroptosis in male reproductive diseases. Wenzheng Yuan, et al. Cell Death Discov. 2023;9:358. PMC10539319, F1

Dietary iron consists of Fe3+ and heme iron. Fe3+ is reduced to Fe2+ by DCYTB and then transported to intestinal cells by DMT1, whereas heme iron is transported to intestinal cells by HCP-1 and degraded by HO1 to produce Fe2+ in intestinal cells. Ferrous iron is released into capillaries via FPN (a unique iron exporter), where it binds to transferrin (TF) through oxidation of HEPN or CP. Finally, iron participates in the iron cycle through the TF-TFR1 pathway or SLC39A14-mediated NTBI. Macrophages degrade aged red blood cells to recycle iron, which represents another important source of iron for the body. EPO released by the kidney activates the HIF signaling pathway to promote erythrocyte production. The liver also plays an important role in iron regulation. TF and hepcidin are secreted by the liver to regulate iron homeostasis and used by the liver and other tissues. In addition to hepcidin, RNF217 maintains iron homeostasis by promoting the degradation of FPN. CP ceruloplasmin, DCYTB duodenal cytochrome b, DMT1 divalent metal transporter 1, EPO erythropoietin, FPN ferroportin, HCP-1 heme carrier protein 1, HEPH hephaestin, HIF hypoxia induced factor, HO1 heme oxygenase 1, NTBI non-transferrin-bound iron, RBCs red blood cells, TBI transferrin-bound iron, TFR1 transferrin receptor 1.

Candidate Homo sapiens genes, from OCR of the figure and alias matching: RNF217, HEPH, EPO
